Cross-presentation of soluble exogenous antigens (endosomes)

Organism: Homo sapiens
Source: Reactome R-HSA-1236978; GO: antigen processing and presentation of exogenous peptide antigen via MHC class I, TAP-dependent (GO:0002479)

Exogenous soluble antigens are cross-presented by dendritic cells, albeit with lower efficiency than for particulate substrates. Soluble antigens destined for cross-presentation are taken up by distinct endocytosis mechanisms which route them into stable early endosomes and then to the cytoplasm for proteasomal degradation and peptide loading.
PMID: 17157489, 15592474, 20171863

Part of: Antigen processing-Cross presentation

Steps in order:

Reaction 1: Interaction of exogenous soluble antigen with its corresponding receptor
Reaction: peptide [extracellular region] + MR/other probable receptors [plasma membrane] -> MR:soluble antigen [plasma membrane]
Soluble antigens are presented to dendritic cells (DCs) in some cases by receptor mediated endocytosis or fluid-phase endocytosis. Burgdorf et al. (2008) suggest that there are two different endocytic compartments for antigen processing: one dedicated to MHC class I (early endosomes) and the other one for MHC class II presentation (lysosomes). Sorting of cargo into these different compartments occurs at the plasma membrane and is likely to depend on the type of endocytic receptor the cargo is interacting with (Burgdorf et al. 2008, Zhuang et al. 2006). The mannose receptor (MR) is the best studied receptor that targets soluble antigens to early endosomes but not to lysosomes (Burgdorf et al. 2006). Antigens taken up by the MR are targeted towards a mildly acidic stable early endosomal compartment for exclusive presentation on MHC I molecules (Burgdorf et al. 2008).
Where:
  MR/other probable receptors = any of CD207, FCGRA, MRC1, MRC2
  FCGRA = any of FCGR1A, FCGR1B (FCGR1BP)
  MR:soluble antigen = complex of peptide, MR/other probable receptors
PMID: 16709836, 16530046, 18376402, 17463291, 18249105
Next: step 2

Reaction 2: Internalization of receptor bound antigen into clathrin coted vesicles
Reaction: MR:soluble antigen [plasma membrane] -> MR:soluble antigen [clathrin-coated endocytic vesicle membrane]
Receptor-bound exogenous antigens in coated pits on the cell surface are internalized into clathrin-coated vesicles.
PMID: 12061891, 19317650, 18249105
Next: step 3

Reaction 3: Movement of clathrin coated vesicles into early endosome
Reaction: MR:soluble antigen [clathrin-coated endocytic vesicle membrane] -> MR:soluble antigen [early endosome membrane]
The antigen:receptor complex moves from clathrin-coated vesicles to the early endosome membrane.
PMID: 12061891, 19317650
Next: step 4

Reaction 4: Exogenous soluble antigen targeted to more stable early endosome
Reaction: MR:soluble antigen [early endosome membrane] -> peptide [early endosome lumen] + MR/other probable receptors [early endosome membrane]
Within the endosome the receptor and cargo separate and the receptor recycles back to the cell surface. Soluble antigens are targeted into the stable early endosome lumen for efficient cross presentation. Early endosomes are mildly acidic and relatively poor in proteases.
PMID: 15592474
Next: step 5
Leads on, in another pathway, to: Antigen processing by cathepsin S in endosoytic vesicle (in Endosomal/Vacuolar pathway)

Reaction 5: Egress of internalized antigen into cytosol from early endosome
Reaction: peptide [early endosome lumen] -> peptide [cytosol]
Endocytosed antigens must leave the endocytic structure to enter into the MHC I pathway before exhaustive degradation within lysosomes. The canonical pathway is the transporter associated with antigen processing (TAP)-dependent cytosolic pathway, which involves the translocation of endocytosed antigens into the cytosol where they are degraded into antigenic peptides by the proteasome and transported to ER through TAP. This hypothesis comes from indirect evidence showing that proteasome inhibitors block cross-presentation of certain antigens (Amigorena et al. 2010, Burgdorf et al. 2008). According to this model antigens are translocated into the cytosol by an undefined mechanism.
There are less well-characterized mechanisms for the delivery of exogenous antigens into the cytosol. Certain peptides with highly positively charged sequences derived from HIV tat protein or the Antennapedia homeodomain (AntHD) protein seem to penetrate into the cytosol directly across the plasma membrane (Monu et al. 2007, Vendeville et al. 2004). It is also proposed that some exogenous antigens can be exchanged between neighboring cells through gap junctions, leading to cross presentation by the recipient cell (Monu et al. 2007, Neijssen et al. 2005).
Once internalized, antigens are routed into the cytosol, where they follow the conventional pathway of proteasome digestion and TAP-mediated transport of peptides into the ER lumen.
PMID: 10559964, 15761154, 18425099, 16818754, 16530046, 18376402, 15744304, 8752913, 15020715, 17157489, 9022030, 9257826, 15592474, 20171863
Next: step 6, step 7

Reaction 6: Proteasomal clevage of exogenous antigen (26S proteasome catalyst)
Reaction: peptide -> L-amino acid + oligopeptide
Takes place in: cytosol
Catalyst: 26S proteasome, endopeptidase activity
Exogenous antigens are thought to be processed for cross-presentation by the 26S proteasome in much the same manner as endogenous proteins once they enter the cytosolic pathway (Rock et al. 2010). Additionally, exogenous antigens can be processed by the immunoproteasome, as described in the reaction catalyzed by immunoproteasomes (Palmowski et al. 2006). The precurssor peptides are further trimmed by cytosolic aminopeptidases and shuttled to ER through TAP for MHC class I loading.
Where:
  L-amino acid = L-alpha-amino acid zwitterion
  26S proteasome = complex of 20S CP, 19S regulatory particle
  20S CP = complex of 2 20S CP inner ring, 2 20S CP outer ring
  20S CP inner ring = complex of PSMB3, PSMB7, PSMB5, PSMB6, PSMB4, PSMB2, PSMB1
  20S CP outer ring = complex of PSMA6, PSMA3, PSMA7, PSMA1, PSMA5, PSMA2, PSMA4
  19S regulatory particle = complex of 19S RP lid, 19S RP base
  19S RP lid = complex of PSMD8, LP2
  LP2 = complex of 19S RP Lid Module 1, 19S RP LP3
  19S RP Lid Module 1 = complex of PSMD11, RPN8:RPN5:RPN9:RPN11
  RPN8:RPN5:RPN9:RPN11 = complex of PSMD14, PSMD7, PSMD12, PSMD13
  19S RP LP3 = complex of PSMD6, PSMD3, SEM1
  19S RP base = complex of ADRM1, PSMD1, RPT5:RPT4, PSMC2:PSMC1:PSMD2, RPT3:RPT6
  RPT5:RPT4 = complex of PSMC6, PSMC3
  PSMC2:PSMC1:PSMD2 = complex of RPT1:RPT2, PSMD2
  RPT1:RPT2 = complex of PSMC1, PSMC2
  RPT3:RPT6 = complex of PSMC5, PSMC4
PMID: 16818754, 20028659

Reaction 7: Proteasomal clevage of exogenous antigen (immunoproteasome catalyst)
Reaction: peptide + H2O -> oligopeptide fragment (3-7aa) + oligopeptide fragment (8-16aa) + oligopeptide
Takes place in: cytosol
Catalyst: Immunoproteasome, endopeptidase activity (active unit: PSMB10, PSMB8, PSMB9)
Proteasomal degradation generates antigenic peptides that can be loaded on to class I major histocompatibility complex (MHC I) molecules and presented externally to cytotoxic CD8+ T lymphocytes (CTLs) (reviewed by Embgenbroich M & Burgdorf S 2018). The proteasome complex consists of a 20S proteolytic core particle (CP) that can associate with regulatory particles (RPs) like the 19S RP or PA28 RP, with one or two RPs attaching to the 20S CP (Zhao J et al. 2022; Adolf F et al., 2024; reviewed by Watanabe A et al., 2022).
This Reactome event shows Ub-independent processing of exogenous soluble antigen by immunoproteasome, a specialized form of the proteasome, in which the standard catalytic subunits PSMB6 (β1), PSMB7 (β2), and PSMB5 (β5) of 20S CP are replaced with PSMB9 (β1i), PSMB10 (β2i), and PSMB8 (β5i), respectively (Shin EC et al., 2006; Bai M et al., 2014; Santos R et al., 2017). This variation of the core particle is known as 20S iCP. Immunoproteasomes utilize the PA28 regulatory particle to degrade substrates (Lesne J et al., 2020; Chen J et al., 2021). The catalytic and regulatory subunits of immunoproteasomes are constitutively expressed in various immune cells, such as T cells, B cells, and antigen-presenting cells (Inholz K et al., 2024; reviewed by McCarthy MK & Weinberg JB 2015). Their expression is also induced by pro-inflammatory cytokines such as interferon-gamma (IFNγ), type I interferons, and tumor necrosis factor alpha (TNFα) in infected cells (Heink S et al. 2005; Niewerth D et al., 2014; reviewed by Kimura H et al. 2015; McCarthy MK & Weinberg JB 2015). While both standard catalytic β subunits of 20S CP and their immunoproteasome counterparts of 20S iCP exhibit caspase-like, trypsin-like, and chymotrypsin-like proteolytic activities, immunoproteasomes possess enhanced chymotrypsin- and trypsin-like activities, alongside with the reduced caspase-like activity (Cascio P et al., 2001; Kim S et al., 2022). These distinct enzymatic properties of immunoproteasomes generate C-terminal cleavage patterns that enhance loading of peptides onto MHC class I for immune presentation to killer T cells (reviewed in Tomko and Hochstrasser 2013). The peptides generated by the proteasome are either of the ideal length for binding to MHC class I molecules, ranging from 8 to 9 amino acids, or can be further cleaved by cytoplasmic aminopeptidases, including leucine aminopeptidase, puromycin-sensitive aminopeptidase, bleomycin hydrolase, and tripeptidyl peptidase II (Hearn A et al., 2010; Kim E et al., 2010). Within the endoplasmic reticulum (ER), extended peptides can be further trimmed by ER-resident aminopeptidases (ERAP1 and ERAP2) before being loaded onto MHC class I molecules (Rock KL et al., 2004; Saveanu L et al., 2005; Hearn A et al., 2010).
Where:
  oligopeptide fragment (3-7aa) = oligopeptide
  oligopeptide fragment (8-16aa) = oligopeptide
  Immunoproteasome = complex of 20S immunoproteasome core particle, PSME1:PSME2 heteroheptamer
  20S immunoproteasome core particle = complex of 2 20S CP immunoproteasome inner ring, 2 20S CP outer ring
  20S CP immunoproteasome inner ring = complex of PSMB9, PSMB10, PSMB3, PSMB8, PSMB7, PSMB6, PSMB4
  PSME1:PSME2 heteroheptamer = complex of 4 PSME1, 3 PSME2
PMID: 25688236, 15944226, 16818754, 38600324, 33531497, 29167449, 38458995, 11350924, 33262340, 15224092, 25033340, 23495936, 20028659, 30061897, 20351195, 15908954, 19917696, 35563886, 17039255, 35799704, 26636107, 35858375, 24418325
Leads on, in another pathway, to: Trimming of N-ter extended precursor fragments by cytosolic aminopeptidases (in Antigen processing: Ubiquitination & Proteasome degradation); Transport of Antigen peptide in to ER (in Antigen Presentation: Folding, assembly and peptide loading of class I MHC)

Genes (42): ADRM1, CD207, FCGR1A, FCGR1BP, MRC1, MRC2, PSMA1, PSMA2, PSMA3, PSMA4, PSMA5, PSMA6, PSMA7, PSMB1, PSMB10, PSMB2, PSMB3, PSMB4, PSMB5, PSMB6, PSMB7, PSMB8, PSMB9, PSMC1, PSMC2, PSMC3, PSMC4, PSMC5, PSMC6, PSMD1, PSMD11, PSMD12, PSMD13, PSMD14, PSMD2, PSMD3, PSMD6, PSMD7, PSMD8, PSME1, PSME2, SEM1